Organism: Geobacillus kaustophilus (strain HTA426)

Sub-pathway: 1,4-dihydroxy-2-naphthoate from chorismate
Step 2 of 7: 2-succinyl-5-enolpyruvyl-6-hydroxy-3-cyclohexene-1-carboxylate synthase, gene menD (GK2875), UniProt Q5KVX6, EC 2.2.1.9
  isochorismate + 2-oxoglutarate + H(+) = 5-enolpyruvoyl-6-hydroxy-2-succinyl-cyclohex-3-ene-1-carboxylate + CO2 [RHEA:25593]
  Cofactors: Mg(2+), Mn(2+), thiamine diphosphate
  Evidence for the pathway: by sequence model
Step 4 of 7: o-succinylbenzoate synthase, gene menC (GK0926), UniProt Q5L1G9, EC 4.2.1.113, 5.1.1.-
  (1R,6R)-6-hydroxy-2-succinyl-cyclohexa-2,4-diene-1-carboxylate = 2-succinylbenzoate + H2O [RHEA:10196] PMID:16584181
  Cofactors: a divalent metal cation
  Evidence for the pathway: by sequence model
Step 5 of 7: 2-succinylbenzoate--CoA ligase, gene menE (GK2872), UniProt Q5KVX9, EC 6.2.1.26
  2-succinylbenzoate + ATP + CoA = 2-succinylbenzoyl-CoA + AMP + diphosphate [RHEA:17009]
  Evidence for the pathway: by sequence model

Pathway: 1,4-dihydroxy-2-naphthoate biosynthesis (quinol/quinone metabolism) in Geobacillus kaustophilus (strain HTA426).
